Pathway figure: Genetic Control of Conventional and Pheromone-Stimulated Biofilm Formation in Candida albicans
Paper: Genetic Control of Conventional and Pheromone-Stimulated Biofilm Formation in Candida albicans . Ching-Hsuan Lin, et al. PLoS Pathog. 2013 Apr;9(4):e1003305. PMC3630098, F8

Caption: The same pheromone MAP kinase pathway operates in C. albicans white and opaque cells, and activates downstream responses via the same transcription factor, Cph1. White- and opaque-specific factors (WSF and OSF, respectively) work in concert with Cph1 to drive phase-specific phenotypes. The interactions with Cph1 could either be direct or indirect. In response to pheromone, C. albicans opaque cells undergo efficient polarized growth and cell conjugation. In contrast, white cells cannot mate but can form pheromone-stimulated biofilms under certain environmental conditions.
